Pathway figure: Data-Driven Metabolic Pathway Compositions Enhance Cancer Survival Prediction
Paper: Data-Driven Metabolic Pathway Compositions Enhance Cancer Survival Prediction. Noam Auslander, et al. PLoS Comput Biol. 2016 Sep;12(9):e1005125. PMC5038951, F1

Caption: . Overview of the MCF algorithm.
